sema3c (ZFIN:ZDB-GENE-050513-5)
GO-CAM causal activity model. Organism: Danio rerio.

Annotated activities:
- sema3c acts causally upstream of or within enteric nervous system development [mutant phenotype: PMID 25839327]
- sema3c has neuropilin binding [direct assay: PMID 31349972]